Organism: Homo sapiens
Source: CORUM
Cell line: HeLa cells; HEK293T cells
Purification: biophysical
Reference: PMID 28848044

Subunits (2):
- GRPEL1 (GrpE like 1, mitochondrial): GrpE protein homolog 1, mitochondrial
- HSPA9 (heat shock protein family A (Hsp70) member 9): Stress-70 protein, mitochondrial

Complex: TIM23(motor) subcomplex (GRPEL1, HSPA9), mitochondrial
Most mitochondrial proteins are nuclearly encoded and are imported into the matrix compartment where they are properly folded. This process is facilitated by the mitochondrial heat shock protein 70 (mtHsp70), a chaperone contributing to mitochondrial protein quality control. Nucleotide exchange factors (NEFs) play a crucial role in exchanging ADP for ATP at mtHsp70's nucleotide-binding domain, thereby modulating mtHsp70's chaperone activity. Two putative NEF orthologs, GrpE-like 1 (GrpEL1) and GrpEL2, are reported that modulate mtHsp70's function in human cells. Both GrpEL1 and GrpEL2 associate with mtHsp70 as a hetero-oligomeric subcomplex and regulate mtHsp70 function. The formation of this subcomplex was critical for conferring stability to the NEFs, helped fine-tune mitochondrial protein quality control, and regulated crucial mtHsp70 functions, such as import of preproteins and biogenesis of Fe-S clusters (PMID:28848044).The TIM23 complex is anchored to the inner mitochondrial membrane (IMM) and exists as a hetero-oligomeric complex, composed of various subunits. It consists of an integral membrane embedded core complex as well as an import motor. The core complex contains three essential subunits named TIM17A/B, TIM23, and TIM50. Additionally, the membrane-embedded part has the two non-essential subunits TIM21 and ROMO1. The import motor, also known as the presequence translocase-associated motor (PAM) complex, drives translocation across the IMM, aided by ATP hydrolysis, and consists of TIM44, mtHSP70, DNAJC15/19, TIM16, and GRPEL1/2 (PMID:34064758).
Synonyms: mtHsp70-GrpEL1 complex; PAM subcomplex (HSPA9, GRPEL1)
Functions: PAM complex, Tim23 associated import motor; mitochondrion; protein targeting to mitochondrion; mitochondrial transport; protein import into mitochondrial matrix; heat shock protein binding
